# Straboviridae homing endonuclease
KEGG ortholog K27665

Functional classification
* KEGG Orthology (KO) > Not Included in Pathway or Brite > Unclassified: genetic information processing > Viral proteins
